Organism: Homo sapiens

Complexes listed under this subunit:
- PLEKHM2, [this subunit] [PDB; PDB:8jca]
- [this subunit] x2, PLEKHM1 x2 [PDB; PDB:8jc5]

Subunit: ARL8B